# Serdemetan
Type: chemical
Organism: Homo sapiens
Identifier: CID:11609586

Targets:
- Serdemetan (chemical) down-regulates MDM2 by chemical inhibition. Other